L-leucine biosynthesis in Paraburkholderia xenovorans (strain LB400)

Class: Amino-acid biosynthesis

Sub-pathway: L-leucine from 3-methyl-2-oxobutanoate
Step 1 of 4: 2-isopropylmalate synthase, gene leuA (Bxeno_A2981), UniProt Q13WM0, EC 2.3.3.13
  3-methyl-2-oxobutanoate + acetyl-CoA + H2O = (2S)-2-isopropylmalate + CoA + H(+) [RHEA:21524]
  Cofactors: Mg(2+)
  Location: Cytoplasm
  Function: Catalyzes the condensation of the acetyl group of acetyl-CoA with 3-methyl-2-oxobutanoate (2-ketoisovalerate) to form 3-carboxy-3-hydroxy-4-methylpentanoate (2-isopropylmalate).
  Evidence for the pathway: by sequence model
